Siebert2008_MuscleContraction_CC (BioModels MODEL1006230119)

Publication: PMID 18049823

This a model from the article:
Nonlinearities make a difference: comparison of two common Hill-type models with real muscle.
Siebert T, Rode C, Herzog W, Till O, Blickhan R. Biol Cybern 2008 Feb;98(2):133-43 18049823 ,
Abstract:
Compared to complex structural Huxley-type models, Hill-type models phenomenologically describe muscle contraction using only few state variables. The Hill-type models dominate in the ever expanding field of musculoskeletal simulations for simplicity and low computational cost. Reasonable parameters are required to gain insight into mechanics of movement. The two most common Hill-type muscle models used contain three components. The series elastic component is connected in series to the contractile component. A parallel elastic component is either connected in parallel to both the contractile and the series elastic component (model [CC+SEC]), or is connected in parallel only with the contractile component (model [CC]). As soon as at least one of the components exhibits substantial nonlinearities, as, e.g., the contractile component by the ability to turn on and off, the two models are mechanically different. We tested which model ([CC+SEC] or [CC]) represents the cat soleus better. Ramp experiments consisting of an isometric and an isokinetic part were performed with an in situ cat soleus preparation using supramaximal nerve stimulation. Hill-type models containing force-length and force-velocity relationship, excitation-contraction coupling and series and parallel elastic force-elongation relations were fitted to the data. To test which model might represent the muscle better, the obtained parameters were compared with experimentally determined parameters. Determined in situations with negligible passive force, the force-velocity relation and the series elastic component relation are independent of the chosen model. In contrast to model [CC+SEC], these relations predicted by model [CC] were in accordance with experimental relations. In conclusion model [CC] seemed to better represent the cat soleus contraction dynamics and should be preferred in the nonlinear regression of muscle parameters and in musculoskeletal modeling.
This model was taken from the CellML repository and automatically converted to SBML.
The original model was: Siebert T, Rode C, Herzog W, Till O, Blickhan R. (2008) - version=1.0
The original CellML model was created by:
Paul Harrington
The University of Auckland


Rules and equations
- d(L_cc)/dt = v_cc
- L_mtc = {0.29 if time <= 1; 0.22 if time > 1 and time < 5; otherwise 0.19}
- delta_L_sec = L_mtc - L_cc - L_m
- f_sec = {F_1 / (exp(k_sh) - 1) * (exp(k_sh * delta_L_sec / delta_L_sec1) - 1) if delta_L_sec > 0 and delta_L_sec < delta_L_sec1; F_1 + k * (delta_L_sec - delta_L_sec1) if delta_L_sec <= delta_L_sec1}
- f_L = {f_c / (L_2 - L_1) * (L_cc - L_1) if L_cc >= L_1 and L_cc <= L_2; (1 - f_c) / (-L_2) * (L_cc - L_2) if L_cc > L_2 and L_cc <= 0; 1 if L_cc > 0 and L_cc <= L_3; (-1) / (L_4 - L_3) * (L_cc - L_3) if L_cc > L_3 and L_cc <= L_4}
- v_cc = 1 / f_v * f_sec / (A * f_L * F_im)
- f_v = (v_max - v_cc) / (v_max + v_cc * curv)

Parameters
L_1 = -24; L_2 = -14; L_3 = 4; L_4 = 14; f_c = 0.51; v_max = -152; curv = 9.5; k_1 = 0.0064; k_2 = 0.414; F_1 = 8.9; d_LSEC1 = 2.9; k_sh = 2.5
L_m = 2.6; F_im = 20.6; tau = 0.065; delta_L_sec1 = 4.1; k = 8.2; L_cc = 0.2; A = 1